Reaction: NADH + (6R)-5,10-methylene-5,6,7,8-tetrahydrofolate + CO2 + NH4(+) = (6S)-5,6,7,8-tetrahydrofolate + glycine + NAD(+)
Mass and charge balanced.

The same reaction in each source database:
- BiGG: CO2 CO2 + 5,10-Methylenetetrahydrofolate + Nicotinamide adenine dinucleotide - reduced + Ammonium = Glycine + Nicotinamide adenine dinucleotide + 5,6,7,8-Tetrahydrofolate
- BiGG: Glycine + Nicotinamide adenine dinucleotide + 5,6,7,8-Tetrahydrofolate = CO2 CO2 + 5,10-Methylenetetrahydrofolate + Nicotinamide adenine dinucleotide - reduced + Ammonium
- KEGG: Glycine + Tetrahydrofolate + NAD+ <=> 5,10-Methylenetetrahydrofolate + Ammonia + CO2 + NADH + H+
- Rhea: (6S)-5,6,7,8-tetrahydrofolate + glycine + NAD(+) = (6R)-5,10-methylene-5,6,7,8-tetrahydrofolate + NH4(+) + CO2 + NADH
- SABIO-RK: NAD+ + Glycine + 5,6,7,8-Tetrahydrofolate = NADH + H+ + CO2 + NH3 + 5,10-Methylenetetrahydrofolate
- ModelSEED: NAD + Glycine + Tetrahydrofolate = NADH + CO2 + NH3 + 5-10-Methylenetetrahydrofolate
- VMH: Nicotinamide adenine dinucleotide + 5,6,7,8-Tetrahydrofolate + Glycine => Nicotinamide adenine dinucleotide - reduced + Ammonium + Carbon dioxide + 5,10-Methylenetetrahydrofolate
- VMH: Nicotinamide adenine dinucleotide - reduced + Carbon dioxide + Ammonium + 5,10-Methylenetetrahydrofolate => Nicotinamide adenine dinucleotide + Glycine + 5,6,7,8-Tetrahydrofolate

Names: Glycine Cleavage System; Glycine cleavage system, cytosol; Glycine cleavage system mitochondrial; glycine:NAD+ 2-oxidoreductase (tetrahydrofolate-methylene-adding); glycine cleavage system; glycine synthase; Aminomethyltransferase; R01221; GCVMULTI-RXN.m; GLYCL; glycine cleavage system, mitochondrial; GLYCLm; glycine dehydrogenase (aminomethyl-transferring); dihydrolipoyl dehydrogenase; aminomethyltransferase
EC numbers: 1.4.1.27 (glycine cleavage system); 1.4.4.2 (glycine dehydrogenase (aminomethyl-transferring)); 1.8.1.4 (dihydrolipoyl dehydrogenase); 2.1.2.10 (aminomethyltransferase)
Source identifiers: BiGG GLYCL, BiGG GLYCL_2, BiGG GLYCLm, KEGG R01221, Rhea 27758, SABIO-RK 1451, ModelSEED rxn00908, ModelSEED rxn19763, ModelSEED rxn30025, ModelSEED rxn30388, VMH GLYCL, VMH r0295
MetaNetX MNXR188141
